Pathway: fatty acid biosynthesis
Organism: Brucella abortus biovar 1 (strain 9-941)

Class: Lipid metabolism

Member: Acyl carrier protein, gene acpP (BruAb1_0481), UniProt Q57EQ8
  Location: Cytoplasm
  Function: Carrier of the growing fatty acid chain in fatty acid biosynthesis.
  Evidence for the pathway: by sequence model
Member: 3-hydroxydecanoyl-[acyl-carrier-protein] dehydratase, gene fabA (BruAb1_2146), UniProt Q57A93, EC 4.2.1.59, 5.3.3.14
  a (3R)-hydroxyacyl-[ACP] = a (2E)-enoyl-[ACP] + H2O [RHEA:13097]
  (3R)-hydroxydecanoyl-[ACP] = (2E)-decenoyl-[ACP] + H2O [RHEA:41860]
  (2E)-decenoyl-[ACP] = (3Z)-decenoyl-[ACP] [RHEA:23568]
  Location: Cytoplasm
  Function: Necessary for the introduction of cis unsaturation into fatty acids. Catalyzes the dehydration of (3R)-3-hydroxydecanoyl-ACP to E-(2)-decenoyl-ACP and then its isomerization to Z-(3)-decenoyl-ACP. Can catalyze the dehydratase reaction for beta-hydroxyacyl-ACPs with saturated chain lengths up to 16:0, being most active on intermediate chain length.
  Evidence for the pathway: by sequence model
Member: Beta-ketoacyl-[acyl-carrier-protein] synthase III, gene fabH (BruAb1_0792), UniProt Q57DX4, EC 2.3.1.180
  malonyl-[ACP] + acetyl-CoA + H(+) = 3-oxobutanoyl-[ACP] + CO2 + CoA [RHEA:12080]
  Location: Cytoplasm
  Evidence for the pathway: by sequence model
